Automatic matches of the figure's words to Homo sapiens gene names (unchecked): PRG3, RASGRF1, LPA, RHOA

Caption: There is experimental evidence for two independent functions of PRG3. First, PRG3 interferes with the RhoA-Rock-PIP5K pathway through translocation of the lipid messenger PIP2. This central signal interference affects general downstream neurite growth inhibitors such as myelin-associated molecules such as Nogo-A, LPA and Thrombin. Secondly, interaction of PRG3 with RasGRF1 induces filopodia formation and neuronal plasticity via downstream effectors such as Raf and MEK.
Paper: Plasticity Related Gene 3 (PRG3) overcomes myelin-associated growth inhibition and promotes functional recovery after spinal cord injury. Thomas Broggini, et al. Aging (Albany NY). 2016 Oct;8(10):2463-2483. PMC5115901, F10
Pathway figure: Plasticity Related Gene 3 (PRG3) overcomes myelin-associated growth inhibition and promotes functional recovery after spinal cord injury
